2-Propyl-2,4-pentadienoic acid
KEGG compound C16656
Also called: 2,4-Diene-VPA

[Properties]
- Formula: C8H12O2
- Exact mass: 140.0837
- Mol weight: 140.18

[Reactions]
- 2-n-Propyl-4-pentenoic acid <=> 2-Propyl-2,4-pentadienoic acid (R08329)

[Pathways]
- Drug metabolism - cytochrome P450 (map00982)

[Classification]
- Lipids > FA  Fatty acyls > FA01 Fatty Acids and Conjugates > FA0102 Branched fatty acids

[Cross-references]
- CAS: 72010-18-5
- PubChem: 51090980
- ChEBI: 80642
- J-GLOBAL: J391.097K
